MNXR160082: O-antigen group O:63 polymerase yielding a very long O antigen chain length (100 repeat units)

Reaction: Periplasmic O antigen group O:63 polysaccharide with a very long chain length (100 repeat units) + 99 undecaprenyl diphosphate = 100 Cytoplasmic O antigen group O:63 repeat unit on undecaprenyl diphosphate carrier
Not balanced or not checked.
Compounds:
- Periplasmic O antigen group O:63 polysaccharide with a very long chain length (100 repeat units) (MNXM1092394; biggM:OA63_VL)
- undecaprenyl diphosphate (MNXM1364680; chebi:53042), C55H92O7P2, charge 0, SMILES CC(C)=CCCC(C)=CCCC(C)=CCCC(C)=CCCC(C)=CCCC(C)=CCCC(C)=CCCC(C)=CCCC(C)=CCCC(C)=CCCC(C)=CCOP(=O)(O)OP(=O)(O)O
- Cytoplasmic O antigen group O:63 repeat unit on undecaprenyl diphosphate carrier (MNXM1094361; biggM:udcdpgalnac_a1_3_galnac_a1_4_glc_b1_4_gal_a1_4_fuc3nac)

The same reaction in each source database:
- BiGG OA63PVL (O-antigen group O:63 polymerase yielding a very long O antigen chain length (100 repeat units)): 99 Undecaprenyl diphosphate + Periplasmic O antigen group O:63 polysaccharide with a very long chain length (100 repeat units) = 100 Cytoplasmic O antigen group O:63 repeat unit on undecaprenyl diphosphate carrier
